Energy Metabolic Re-Programming in the Hypertrophied and Early Stage Failing Heart: A Multi-systems Approach
Energy Metabolic Re-Programming in the Hypertrophied and Early Stage Failing Heart: A Multi-systems Approach. Ling Lai, et al. Circ Heart Fail. ;7(6):1022-1031. PMC4241130, F2

Pathway map showing cardiac genes significantly (DE ≥ 0.950) upregulated (pink) or downregulated (green) compared to controls. Pathways involved in lipid utilization are shown including FAO (A), mitochondrial L-carnitine shuttle (B), and triglyceride degradation (C) as identified by IPA (see ). The ovals in the map represent enzyme complexes with components of each gene/enzyme displayed individually as denoted by the arrows. The intensity of the color within the symbols and ovals denotes the degree of regulation.

Candidate Homo sapiens genes, from OCR of the figure and alias matching: ACY1, ACADM, ACAA2, ACAA1, SDS, AUH, ACAN, HADH, ACSBG2, SLC27A6
